Automatic matches of the figure's words to Homo sapiens gene names (unchecked): TNFSF14, PAEP

Caption: Schematic organization of a Cyanothece cell showing central metabolic pathways. Pathways are divided according to the diurnal period in which they are most up-regulated. Double arrows show pathways that involve reversible reactions. The percentage of up-regulated enzymes in each pathway is in red, with the percentage of all up-regulated isoforms in parentheses.
Paper: Global transcriptomic analysis of Cyanothece 51142 reveals robust diurnal oscillation of central metabolic processes. Jana Stöckel, et al. Proc Natl Acad Sci U S A. 2008 Apr 22;105(16):6156-6161. PMC2329701, Fig. 4
Pathway figure: Schematic organization of a Cyanothece cell showing central metabolic pathways
